MNXR114392: reaction in the MetaNetX namespace

Reaction: NADH (MNXM10) + 2,6-dichlorobenzoquinone (MNXM164089) = 2,6-dichlorohydroquinone (MNXM2466) + NAD(+) (MNXM8)
Mass and charge balanced.

The same reaction in each source database:
- KEGG R11091: 2,6-Dichloro-p-benzoquinone + NADH + H+ <=> 2,6-Dichlorohydroquinone + NAD+
